Drug: Azilsartan (JAN/USAN/INN)
KEGG drug D08864
Also called: Azilva (TN)

## Properties
- Formula: C25H20N4O5
- Exact mass: 456.1434
- Mol weight: 456.4501

## Efficacy
- Antihypertensive, Angiotensin II receptor antagonist

## Targets
- AGTR1

## Pathways of the targets
- Calcium signaling pathway (hsa04020)
- Neuroactive ligand-receptor interaction (hsa04080)
- Vascular smooth muscle contraction (hsa04270)
- Renin-angiotensin system (hsa04614)

## Metabolism
- Enzyme: CYP2C9

## Interactions
- Drug interaction

## Class
- Cardiovascular agent
- DG01925  Renin-angiotensin system inhibitor
- DG01495  Angiotensin II receptor antagonist
- DG03231  Antihypertensive
- DG01495  Angiotensin II receptor antagonist
- Metabolizing enzyme substrate
- DG01642  CYP2C9 substrate

## Classification
- USP drug classification > Cardiovascular Agents > Angiotensin II Receptor Antagonists > Azilsartan
- Therapeutic category of drugs in Japan > 2  Agents affecting individual organs > 21  Cardiovascular agents > 214  Antihypertensives > 2149  Others
- Drug groups > Cardiovascular agent > DG01925  Renin-angiotensin system inhibitor > DG01495  Angiotensin II receptor antagonist > DG00351  Azilsartan
- Drug groups > Cardiovascular agent > DG03231  Antihypertensive > DG01495  Angiotensin II receptor antagonist > DG00351  Azilsartan
- Drug groups > Metabolizing enzyme substrate > DG01642  CYP2C9 substrate
- Drug classes > Cardiovascular agent > DG01495  Angiotensin II receptor antagonist
- Drug classes > Cardiovascular agent > DG03231  Antihypertensive
- Target-based classification of drugs > G Protein-coupled receptors > Rhodopsin family > Angiotensin > AGTR1
- New drug approvals in Japan [br08318.html] > Drugs with new active ingredients
- New drug approvals in the USA, Europe and Japan [br08328.html] > Approval dates by FDA, EMA and PMDA
- Drug metabolizing enzymes and transporters [br08309.html] > Drug metabolizing enzymes

## Comment
- Treatment of hypertension
- Therapeutic category: 2149
- Chemical structure group: DG00351
- Product (DG00351): D08864<JP> D08865<US>
- Product (mixture): D10524<JP>

## Cross-references
- CAS: 147403-03-0
- PubChem: 96025547
- ChEBI: 68850
- LigandBox: D08864
